Organism: Homo sapiens
Source: CORUM
Purification: nuclear magnetic resonance
Reference: PMID 12732733

Subunits (3):
- BRCA1 (BRCA1 DNA repair associated): Breast cancer type 1 susceptibility protein
- BARD1 (BRCA1 associated RING domain 1): BRCA1-associated RING domain protein 1
- UBE2L3 (ubiquitin conjugating enzyme E2 L3): Ubiquitin-conjugating enzyme E2 L3

Complex: BRCA1-BARD1-UbcH7c complex
UbcH7c binds to BRCA1 RING domain and not to the BARD1 RING.
Functions: nucleus; DNA damage response
Disease: BRCA1 is involved in breast cancer.
